Reaction: acetyl-CoA + (3S)-3,6-diaminohexanoate = N-epsilon-acetyl-beta-lysine + CoA
Not balanced or not checked.

The same reaction in each source database:
- BiGG: Coenzyme A + H+ + N-epsilon-acetyl-beta-lysine = Acetyl-CoA + (3S)-3,6-Diaminohexanoate
- ModelSEED: Acetyl-CoA + L-beta-Lysine = CoA + H+ + N-epsilon-acetyl-beta-lysine

Names: beta-lysine acetyltransferase; BLAT

Source identifiers: BiGG BLAT, ModelSEED rxn10445
MetaNetX MNXR190734
